Dworschak-Punetha neurodevelopmental syndrome
KEGG disease H02688
Category: Congenital malformation

Dworschak-Punetha neurodevelopmental syndrome (DWOPNED) is a novel neurodevelopmental syndrome mainly comprising developmental delay, brain, and eye anomalies. It has been reported that mutations in PLXNA1 cause this disease. PLXNA1 encodes plexin A1, a transmembrane protein highly expressed in the developing nervous system.

## Genes
- PLXNA1 (plexin A1)

## Networks
- Cytoskeleton in neurons (nt06541)

## Classification
- Human diseases in ICD-11 classification > 20 Developmental anomalies > LD90  Conditions with disorders of intellectual development as a relevant clinical feature
- Pathway-based classification of diseases > Cellular process > nt06541  Cytoskeleton in neurons

## Cross-references
- ICD-11: LD90.Y
- OMIM: 619955

## References
- Dworschak GC et al. Biallelic and monoallelic variants in PLXNA1 are implicated in a novel neurodevelopmental disorder with variable cerebral and eye anomalies. Genet Med 23:1715-1725 (2021) doi:10.1038/s41436-021-01196-9
- Park K et al. PLXNA1 developmental encephalopathy with syndromic features: A case report and review of the literature. Am J Med Genet A 173:1951-1954 (2017) doi:10.1002/ajmg.a.38236
